Epiandrosterone (cpd04797) in ModelSEED biochemistry

formula C19H30O2, charge 0, mass 290.0; SMILES C[C@]12CC[C@H](O)C[C@@H]1CC[C@@H]1[C@@H]2CC[C@]2(C)C(=O)CC[C@@H]12; InChIKey QGXBDMJGAMFCBF-LUJOEAJASA-N

Synonyms: 3-Epiandrosterone; 3beta-Hydroxyetioallocholan-17-one; 3beta-hydroxy-5alpha-androstan-17-one; Isoandrosterone; d-Epiandrosterone; iso-Androsterone

KEGG C07635; MetaCyc CPD-13750; ChEBI 541975; BiGG eandrstrn

Consumed in:
- NAD + Epiandrosterone <=> NADH + H+ + Androstanedione (rxn16803, EC 1.1.1.51)
- O2 + Epiandrosterone + reduced [NADPH--hemoprotein reductase] <=> H2O + H+ + 3beta,7alpha-dihydroxy-5alpha-androstan-17-one + oxidized [NADPH--hemoprotein reductase] (rxn51820)
- NADPH + H+ + Epiandrosterone <=> NADP + 5alpha-Androstan-3beta,17beta-diol (rxn53509)
- NADP + Epiandrosterone <=> NADPH + H+ + Androstanedione (rxn54182)
- UDP-glucose + Epiandrosterone <=> UDP + H+ + epiandrosterone 3-beta-D-glucoside (rxn55133)